Mterf3 (MGI:MGI:1913660)
GO-CAM causal activity model. Organism: Mus musculus.

Other statements:
- Mterf3 (located in mitochondrion) [PMID 18614015]